Kinetic measurements of one enzymatic reaction
Bos taurus: aldehyde reductase (EC 1.1.1.21).
  forward direction; rate law Michaelis-Menten; pH 7.2, 27 °C; kcat/Km(2-Deoxy-D-glucose) 2433 ± 183.3 M^-1 s^-1, Km(2-Deoxy-D-glucose) 7.59e-05 ± 6.5e-06 M, concentration(NADPH) 0.00016 M, concentration(2-Deoxy-D-glucose) 0 to 0.208 M, kcat 0.185 ± 0.006667 s^-1, Km(2-Deoxy-D-glucose) 0.0104 ± 0.0007 M
Candida intermedia: aldehyde reductase (EC 1.1.1.21). Source: Multiple forms of xylose reductase in Candida intermedia: comparison of their functional properties using quantitative structure-activity relationships, steady-state kinetic analysis, and pH studies (PMID 14690376).
  forward direction; rate law Michaelis-Menten; pH 7, 25 °C; kcat 6.8 s^-1, kcat/Km(2-Deoxy-D-glucose) 1.17e+05 M^-1 s^-1, concentration(NADPH) 0.00022 M, Km(2-Deoxy-D-glucose) 5.8e-05 M
Cryptococcus flavus: aldehyde reductase (EC 1.1.1.21).
  forward direction; rate law Michaelis-Menten; recombinant; pH 7, 25 °C; Km(2-Deoxy-D-glucose) 1.9e-05 M, kcat 5.8 s^-1, kcat/Km(2-Deoxy-D-glucose) 3e+05 M^-1 s^-1, concentration(NADPH) 0.00022 M
Mus musculus: alcohol dehydrogenase (NADP+) (EC 1.1.1.2). Source: Resolution and partial characterization of two aldehyde reductases of mammalian liver (PMID 15991).
  forward direction; tissue liver; pH 6.4, 25 °C; Vmax 0.004167 katal l^-1, Km(2-Deoxy-D-glucose) 0.5 M, concentration(NADPH) 7.5e-05 M

Reaction: H+ + NADPH + 2-Deoxy-D-glucose <-> NADP+ + 2-Deoxy-D-sorbitol (SABIO-RK)